A biochemical reaction

Equation:
Oxaloacetate <=> Pyruvate + CO2

Compounds:
  CO2 (C00011, CO2)
  Pyruvate (C00022, C3H4O3)
  Oxaloacetate (C00036, C4H4O5)

Substrate-product pairs:
  Pyruvate / Oxaloacetate (RC00040)

Pathways:
  Pyruvate metabolism (map00620)
  Metabolic pathways (map01100)

Name of this reaction: oxaloacetate carboxy-lyase (pyruvate-forming)
KEGG reaction R00217

Enzymes:
  malate dehydrogenase (oxaloacetate-decarboxylating) (EC 1.1.1.38)
  malate dehydrogenase (oxaloacetate-decarboxylating) (NADP+) (EC 1.1.1.40)
  oxaloacetate decarboxylase (EC 4.1.1.112)

Orthologs:
  oxaloacetate decarboxylase (bcpA, K01003)

Cross-references:
  RHEA: 15644
